Automatic matches of the figure's words to Homo sapiens gene names (unchecked): TGFB1, TGFB2, TGFB3, ABCE1, PDLIM4, MAPK3, MAPK1

Caption: Schematic diagram of the underlying mechanisms by which KLX exerts a regulatory role in cardiac fibrosis.
Paper: Kanglexin protects against cardiac fibrosis and dysfunction in mice by TGF-β1/ERK1/2 noncanonical pathway. Xue Liu, et al. Front Pharmacol. 2020;11:572637. PMC7840489, FIGURE 9
Pathway figure: Underlying mechanisms by which KLX exerts a regulatory role in cardiac fibrosis
